EC 5.4.99.46: shionone synthase (BRENDA)
Reaction: (3S)-2,3-epoxy-2,3-dihydrosqualene = shionone
Class: Isomerases > Intramolecular transferases > Transferring other groups
Synonyms: OSC, Oxidosqualene cyclase, shionone synthase, SHS

Protein:
- Aster tataricus [Sawai 2011]

Substrates and products:
- (3S)-2,3-epoxy-2,3-dihydrosqualene -> shionone + beta-amyrin + friedelin + dammara-20,24-dienol + 4-epishionone (product: the ratio of the products is roughly estimated as shionone:beta-amyrin:friedelin:dammara-20,24-dienol:4-epishionone = 90%:2%:2%:1.5%:1.5%); Aster tataricus [Sawai 2011]
- oxidosqualene -> shionone (product: the cyclase yields ca. 90% shionone and small amounts of beta-amyrin, friedelin, dammara-20,24-dienol, and 4-epishionone); Aster tataricus [Sawai 2011]

Source tissue:
- flower; Aster tataricus [Sawai 2011]
- flower (high expression); Aster tataricus [Sawai 2011]
- leaf; Aster tataricus [Sawai 2011]
- leaf (high expression); Aster tataricus [Sawai 2011]
- radical leaf; Aster tataricus [Sawai 2011]
- rhizome; Aster tataricus [Sawai 2011]
- root; Aster tataricus [Sawai 2011]
- stem; Aster tataricus [Sawai 2011]
- stem (high expression); Aster tataricus [Sawai 2011]
- stolon; Aster tataricus [Sawai 2011]

Cloning:
- expressed in lanosterol synthase-deficient yeast; Aster tataricus [Sawai 2011]
- expressed in Saccharomyces cerevisiae strain GIL77 (lanosterol synthase-deficient strain); Aster tataricus [Sawai 2011]

Names used:
- OSC; Aster tataricus [Sawai 2011]
- Oxidosqualene cyclase; Aster tataricus [Sawai 2011]
- shionone synthase; Aster tataricus [Sawai 2011]
- SHS; Aster tataricus [Sawai 2011]

References:
[Sawai 2011] Sawai, S.; Uchiyama, H.; Mizuno, S.; Aoki, T.; Akashi, T.; Ayabe, S.; Takahashi, T. Molecular characterization of an oxidosqualene cyclase that yields shionone, a unique tetracyclic triterpene ketone of Aster tataricus (2011), FEBS Lett., 585, 1031-1036.